propionyl-CoA synthetase (Propionate--CoA ligase, prpE, UniProt P77495)

Organism: Escherichia coli K-12
EC: 6.2.1.17

Function:
Involved in catalytic activity. Catalyzes the synthesis of propionyl-CoA from propionate and CoA. Also converts acetate to acetyl-CoA but with a lower specific activity.

Reactions catalysed:
Propionic acid + Adenosine triphosphate + Coenzyme A => Propionyl-CoA + Adenosine monophosphate + Pyrophosphate